RCOR1
Type: protein
Organism: Homo sapiens
Identifier: Q9UKL0
Protein name: REST corepressor 1

Targets:
- RCOR1 up-regulates the activity of KDM1A by binding. PMID 16140033
- RCOR1 up-regulates the activity of REST by binding. PMID 10449787
- RCOR1 is a component of BHC complex (complex). PMID 15325272
- RCOR1 is a component of CoREST-HDAC complex (complex). PMID 11171972
- RCOR1 is a component of REST-CoREST (complex). PMID 20080105
- RCOR1 represses the expression of SCN2A by transcriptional regulation (indirect). PMID 10449787